SLD2 (SGD:S000001591)
GO-CAM causal activity model. Organism: Saccharomyces cerevisiae S288C.

Annotated activities:
- SLD2 has DNA replication origin binding [mutant phenotype: PMID 21109535]
- SLD2 acts in DNA replication initiation [genetic interaction: PMID 17167415]
- SLD2 acts in double-strand break repair via break-induced replication [mutant phenotype: PMID 20516198]
- SLD2 acts in negative regulation of protein-containing complex assembly [mutant phenotype: PMID 24307213]
- SLD2 acts in DNA replication preinitiation complex assembly [mutant phenotype: PMID 20231317]
- SLD2 acts in mitotic DNA replication checkpoint signaling [mutant phenotype: PMID 10097122]
- SLD2 has single-stranded DNA binding [mutant phenotype: PMID 21109535]
Other statements:
- SLD2 (located in cytoplasm) [high throughput direct assay: PMID 22842922]
- SLD2 (located in nucleus) [high throughput direct assay: PMID 22842922]
- SLD2 (part of DNA replication preinitiation complex) [genetic interaction: PMID 20231317]